Enzyme: undecaprenyl-phosphate glucose phosphotransferase
EC 2.7.8.31
Class: Transferases > Transferring phosphorus-containing groups > Transferases for other substituted phosphate groups
Systematic name: UDP-glucose:ditrans,octacis-undecaprenyl-phosphate glucose phosphotransferase
Also called: GumD; undecaprenylphosphate glucosylphosphate transferase

Reaction:
UDP-glucose + ditrans,octacis-undecaprenyl phosphate = UMP + alpha-D-glucopyranosyl-diphospho-ditrans,octacis-undecaprenol

Reactions in KEGG:
UDP-glucose + di-trans,poly-cis-Undecaprenyl phosphate <=> UMP + alpha-D-Glucopyranosyl-diphospho-ditrans,octacis-undecaprenol (R09641)

Substrates:
UDP-glucose; ditrans,octacis-undecaprenyl phosphate

Products:
UMP; alpha-D-glucopyranosyl-diphospho-ditrans,octacis-undecaprenol

Comment:
The enzyme is involved in biosynthesis of xanthan.

Orthologs:
undecaprenyl-phosphate glucose phosphotransferase (aceA, K25887)
undecaprenyl-phosphate glucose phosphotransferase (wcaJ, K03606): E. coli wcaJ
undecaprenyl-phosphate glucose phosphotransferase (gumD, K13656)

History:
EC 2.7.8.31 created 2011

References:
Ielpi L et al. Sequential assembly and polymerization of the polyprenol-linked pentasaccharide repeating unit of the xanthan polysaccharide in Xanthomonas campestris. J Bacteriol 175:2490-500 (1993) PMID:7683019
Katzen F et al. Xanthomonas campestris pv. campestris gum mutants: effects on xanthan biosynthesis and plant virulence. J Bacteriol 180:1607-17 (1998) PMID:9537354
Kim SY et al. Mutational analysis of the gum gene cluster required for xanthan biosynthesis in  Xanthomonas oryzae pv oryzae. Biotechnol Lett 31:265-70 (2009) PMID:18854951
